Regulon: SO1393 regulon
Organism: Shewanella sp ANA-3
Source: RegPrecise 3
Regulator type: Transcription factor
Regulation mode: repressor
Size: 2 genes in 2 operons
Method: comparative genomics reconstruction; positions are relative to the first gene's start codon
Regulator family: TetR
Regulator locus tag: Shewana3_2980
Regulog: SO1393 - Shewanellaceae

Regulated operons:
- SO1392. Sites: GGTAGACAACTCAGTCTACC at -208 (score 6.5); AGCAGACAGATTGGTCTACC at -173 (score 5.9). Genes: SO1392 (Shewana3_2981): hypothetical HPP domain-containing protein.
- SO1393. Sites: GGTAGACCAATCTGTCTGCT at -98 (score 5.9); GGTAGACTGAGTTGTCTACC at -63 (score 6.5). Genes: SO1393 (Shewana3_2980): Transcriptional regulator, TetR family.
